Relations of Homo sapiens MRTFB in Comparative Toxicogenomics Database, through Pathway Commons
This database curates links between chemicals and genes. Its gene-to-gene pairs are inferred by rule, often only because both genes are linked to the same chemical, so the cited papers may not show a direct effect.

MRTFB is affected by (-)-epigallocatechin 3-gallate [PMID 22079256]; 3-methylcholanthrene [PMID 20348232]; Delta(9)-tetrahydrocannabinol [PMID 29691375]; FR900359 [PMID 37730182]; Licochalcone B [PMID 33647349]; Resveratrol [PMID 23750556]; acrylamide [PMID 32763439]; aflatoxin B1 [PMID 30157460]; aristolochic acid A [PMID 33212167]; benzo[a]pyrene [PMID 20064835, 27901495, 30157460]; benzo[a]pyrene diol epoxide I [PMID 19150397, 20382639]; benzo[e]pyrene [PMID 30157460]; bisphenol A [PMID 31601247]; butanal [PMID 26079696]; cadmium atom [PMID 35301059]; caffeine [PMID 35688186]; cobalt dichloride [PMID 19320972]; copper(II) sulfate [PMID 19549813]; coumarin [PMID 35688186]; crocidolite asbestos [PMID 17331233]; crotonaldehyde [PMID 20471460]; dicrotophos [PMID 28302478]; doxorubicin [PMID 29803840]; fulvestrant [PMID 31601247]; isotretinoin [PMID 20436886].
MRTFB is affected by melphalan [PMID 22363485]; methapyrilene [PMID 30157460]; methyl methanesulfonate [PMID 23649840]; nickel atom [PMID 25583101]; obeticholic acid [PMID 27939613]; paracetamol [PMID 21420995, 22230336]; potassium chromate [PMID 22079256]; quercetin [PMID 35688186]; sunitinib [PMID 31533062]; urethane [PMID 28818685]; valproic acid [PMID 24383497, 28001369, 29154799, 29427782].
MRTFB is in a complex with AHR.